bis(maltolato)zinc(II)
Mus musculus, Comparative Toxicogenomics Database, MeSH C424132

Bis(maltolato)zinc(II) results in increased expression of mRNA:
- Hmox1, Mt1 (PMID 23085594)
